Dikicioglu2018 - Genome-scale metabolic model of Saccharomyces cerevisiae including comprehensive iron metabolism network (BioModels MODEL1709260000): Transport reactions (part 4 of 8)
Organism: Saccharomyces cerevisiae S288C
1308 reactions and 234 genes.
The model assigns no subsystems; reactions are grouped by the KEGG pathway of their KEGG reaction, so a group may be only a fragment of its pathway.

- thymidine [extracellular] → thymidine [cytoplasm]. thymidine transport, no gene assigned.
- trehalose [cytoplasm] ⇌ trehalose [vacuole]. trehalose vacuolar transport, no gene assigned.
- tryptophol [cytoplasm] ⇌ tryptophol [extracellular]. tryptophol transport, no gene assigned.
- tryptophol [cytoplasm] ⇌ tryptophol [mitochondrion]. tryptophol transport, no gene assigned.
- H2O [cytoplasm] ⇌ H2O [endoplasmic reticulum]. water diffusion, no gene assigned.
- H2O [cytoplasm] ⇌ H2O [Golgi]. water diffusion, no gene assigned.
- H2O [cytoplasm] ⇌ H2O [mitochondrion]. water diffusion, no gene assigned.
- H2O [cytoplasm] ⇌ H2O [nucleus]. water diffusion, no gene assigned.
- H2O [cytoplasm] ⇌ H2O [peroxisome]. water diffusion, no gene assigned.
- H2O [cytoplasm] ⇌ H2O [vacuole]. water diffusion, no gene assigned.
- 9H-xanthine [extracellular] ⇌ 9H-xanthine [cytoplasm]. xanthine transport, no gene assigned.
- xanthosine [extracellular] → xanthosine [cytoplasm]. xanthosine transport, no gene assigned.
- xylitol [extracellular] ⇌ xylitol [cytoplasm]. xylitol transport, no gene assigned.
- H+ [cytoplasm] → H+ [mitochondrion]. proton leak, no gene assigned. PMID 22672422.
- 14-demethyllanosterol [extracellular] ⇌ 14-demethyllanosterol [cytoplasm]. 14-demethyllanosterol transport, no gene assigned.
- ergosta-5,7,22,24(28)-tetraen-3beta-ol [extracellular] ⇌ ergosta-5,7,22,24(28)-tetraen-3beta-ol [cytoplasm]. ergosta-5,7,22,24(28)-tetraen-3beta-ol transport, no gene assigned.
- ergosta-5,7,22,24(28)-tetraen-3beta-ol [cytoplasm] ⇌ ergosta-5,7,22,24(28)-tetraen-3beta-ol [endoplasmic reticulum]. ergosta-5,6,22,24,(28)-tetraen-3beta-ol transport, no gene assigned.
- octanoate [extracellular] ⇌ octanoate [cytoplasm]. octanoate (n-C8:0) transport, no gene assigned.
- octanoate [cytoplasm] ⇌ octanoate [peroxisome]. fatty acid transport, no gene assigned.
- decanoate [extracellular] ⇌ decanoate [cytoplasm]. decanoate (n-C10:0) transport, no gene assigned.
- decanoate [cytoplasm] ⇌ decanoate [peroxisome]. fatty acid transport, no gene assigned.
- laurate [extracellular] ⇌ laurate [cytoplasm]. laurate (n-C12:0) transport, no gene assigned.
- laurate [cytoplasm] ⇌ laurate [peroxisome]. fatty acid transport, no gene assigned.
- laurate [cytoplasm] ⇌ laurate [endoplasmic reticulum membrane]. laurate transport, cytoplasm-ER membrane, no gene assigned.
- laurate [endoplasmic reticulum membrane] ⇌ laurate [lipid particle]. laurate transport, ER membrane-lipid particle, no gene assigned.
- butyrate [extracellular] ⇌ butyrate [cytoplasm]. butyrate (n-C4:0) transport, no gene assigned.
- butyrate [cytoplasm] ⇌ butyrate [peroxisome]. butyrate (n-C4:0) transport, cytoplasm-peroxisome, no gene assigned.
- hexanoate [extracellular] ⇌ hexanoate [cytoplasm]. hexanoate (n-C6:0) transport, no gene assigned.
- hexanoate [cytoplasm] ⇌ hexanoate [peroxisome]. hexanoate (n-C6:0) transport, cytoplasm-peroxisome, no gene assigned.
- oleate [extracellular] ⇌ oleate [cytoplasm]. octadecenoate (n-C18:1) transport, no gene assigned.
- oleate [cytoplasm] ⇌ oleate [peroxisome]. octadecenoate (n-C18:1) transport, cytoplasm-peroxisome, no gene assigned.
- oleate [cytoplasm] ⇌ oleate [endoplasmic reticulum membrane]. oleate transport, cytoplasm-ER membrane, no gene assigned.
- oleate [cytoplasm] ⇌ oleate [lipid particle]. octadecenoate (n-C18:1) transport, cytoplasm-lipid particle, no gene assigned.
- oleate [cell envelope] ⇌ oleate [cytoplasm]. oleate transport, cell envelope-cytoplasm, no gene assigned.
- malonyl-CoA [cytoplasm] ⇌ malonyl-CoA [endoplasmic reticulum membrane]. malonyl-CoA transport, cytoplasm-ER membrane, no gene assigned.
- lauroyl-CoA [cytoplasm] ⇌ lauroyl-CoA [endoplasmic reticulum membrane]. lauroyl-CoA transport, cytoplasm-ER membrane, no gene assigned.
- myristoyl-CoA [cytoplasm] ⇌ myristoyl-CoA [endoplasmic reticulum membrane]. myristoyl-CoA transport, cytoplasm-ER membrane, no gene assigned.
- palmitoyl-CoA [cytoplasm] ⇌ palmitoyl-CoA [endoplasmic reticulum membrane]. palmitoyl-CoA transport, cytoplasm-ER membrane, no gene assigned.
- stearoyl-CoA [cytoplasm] ⇌ stearoyl-CoA [endoplasmic reticulum membrane]. stearoyl-CoA transport, cytoplasm-ER membrane, no gene assigned.
- H+ [cytoplasm] ⇌ H+ [endoplasmic reticulum membrane]. H+ transport, cytoplasm-ER membrane, no gene assigned.
- H2O [cytoplasm] ⇌ H2O [endoplasmic reticulum membrane]. H2O transport, cytoplasm-ER membrane, no gene assigned.
- carbon dioxide [cytoplasm] ⇌ carbon dioxide [endoplasmic reticulum membrane]. CO2 transport, cytoplasm-ER membrane, no gene assigned.
- coenzyme A [cytoplasm] ⇌ coenzyme A [endoplasmic reticulum membrane]. coenzyme A transport, cytoplasm-ER membrane, no gene assigned.
- NADPH [cytoplasm] ⇌ NADPH [endoplasmic reticulum membrane]. NADPH transport, cytoplasm-ER membrane, no gene assigned.
- NADP(+) [cytoplasm] ⇌ NADP(+) [endoplasmic reticulum membrane]. NADP(+) transport, cytoplasm-ER membrane, no gene assigned.
- oxygen [cytoplasm] ⇌ oxygen [endoplasmic reticulum membrane]. O2 transport, cytoplasm-ER membrane, no gene assigned.
- NADH [cytoplasm] ⇌ NADH [endoplasmic reticulum membrane]. NADH transport, cytoplasm-ER membrane, no gene assigned.
- NAD [cytoplasm] ⇌ NAD [endoplasmic reticulum membrane]. NAD transport, cytoplasm-ER membrane, no gene assigned.
- glycerol 3-phosphate [cytoplasm] ⇌ glycerol 3-phosphate [endoplasmic reticulum membrane]. glycerol 3-phosphate transport, cytoplasm-ER membrane, no gene assigned.
- diphosphate [cytoplasm] ⇌ diphosphate [endoplasmic reticulum membrane]. diphosphate transport, cytoplasm-ER membrane, no gene assigned.
- phosphate [cytoplasm] ⇌ phosphate [endoplasmic reticulum membrane]. phosphate transport, cytoplasm-ER membrane, no gene assigned.
- CTP [cytoplasm] ⇌ CTP [endoplasmic reticulum membrane]. CTP transport, cytoplasm-ER membrane, no gene assigned.
- CDP [cytoplasm] ⇌ CDP [endoplasmic reticulum membrane]. CDP transport, cytoplasm-ER membrane, no gene assigned.
- CMP [cytoplasm] ⇌ CMP [endoplasmic reticulum membrane]. CMP transport, cytoplasm-ER membrane, no gene assigned.
- CDP-ethanolamine [cytoplasm] ⇌ CDP-ethanolamine [endoplasmic reticulum membrane]. CDP-ethanolamine transport, cytoplasm-ER membrane, no gene assigned.
- CDP-choline [cytoplasm] ⇌ CDP-choline [endoplasmic reticulum membrane]. CDP-choline transport, cytoplasm-ER membrane, no gene assigned.
- ATP [cytoplasm] ⇌ ATP [endoplasmic reticulum membrane]. ATP transport, cytoplasm-ER membrane, no gene assigned.
- AMP [cytoplasm] ⇌ AMP [endoplasmic reticulum membrane]. AMP transport, cytoplasm-ER membrane, no gene assigned.
- S-adenosyl-L-homocysteine [cytoplasm] ⇌ S-adenosyl-L-homocysteine [endoplasmic reticulum membrane]. S-adenosyl-L-homocysteine transport, cytoplasm-ER membrane, no gene assigned.
- 1-phosphatidyl-1D-myo-inositol (1-16:0, 2-16:1) [cytoplasm] ⇌ 1-phosphatidyl-1D-myo-inositol (1-16:0, 2-16:1) [endoplasmic reticulum membrane]. 1-phosphatidyl-1D-myo-inositol (1-16:0, 2-16:1) transport, cytoplasm-ER membrane, no gene assigned.
- 1-phosphatidyl-1D-myo-inositol (1-16:0, 2-16:1) [endoplasmic reticulum membrane] ⇌ 1-phosphatidyl-1D-myo-inositol (1-16:0, 2-16:1) [Golgi membrane]. 1-phosphatidyl-1D-myo-inositol (1-16:0, 2-16:1) transport, ER membrane-Golgi membrane, no gene assigned.
- 1-phosphatidyl-1D-myo-inositol (1-16:0, 2-16:1) [Golgi membrane] + mannosylinositol phosphorylceramide A (C24) [Golgi] → diglyceride (1-16:0, 2-16:1) [Golgi membrane] + inositol phosphomannosylinositol phosphoceramide A (C24) [Golgi]. inositolphosphotransferase (PI (1-16:0, 2-16:1) MIPC-A (C24)), encoded by IPT1 [YDR072C]. PMID 18296751, 9368028.
- inositol phosphomannosylinositol phosphoceramide A (C24) [Golgi] ⇌ inositol phosphomannosylinositol phosphoceramide A (C24) [endoplasmic reticulum]. M(IP)2C transport, no gene assigned.
- 1-phosphatidyl-1D-myo-inositol (1-16:0, 2-16:1) [Golgi membrane] + mannosylinositol phosphorylceramide A (C26) [Golgi] → diglyceride (1-16:0, 2-16:1) [Golgi membrane] + inositol phosphomannosylinositol phosphoceramide A (C26) [Golgi]. inositolphosphotransferase (PI (1-16:0, 2-16:1) MIPC-A (C26)), encoded by IPT1 [YDR072C]. PMID 18296751, 9368028.
- inositol phosphomannosylinositol phosphoceramide A (C26) [Golgi] ⇌ inositol phosphomannosylinositol phosphoceramide A (C26) [endoplasmic reticulum]. M(IP)2C transport, no gene assigned.
- 1-phosphatidyl-1D-myo-inositol (1-16:0, 2-16:1) [Golgi membrane] + mannosylinositol phosphorylceramide B' (C24) [Golgi] → diglyceride (1-16:0, 2-16:1) [Golgi membrane] + inositol phosphomannosylinositol phosphoceramide B' (C24) [Golgi]. inositolphosphotransferase (PI (1-16:0, 2-16:1) MIPC-B' (C24)), encoded by IPT1 [YDR072C]. PMID 18296751, 9368028.
- inositol phosphomannosylinositol phosphoceramide B' (C24) [Golgi] ⇌ inositol phosphomannosylinositol phosphoceramide B' (C24) [endoplasmic reticulum]. M(IP)2C transport, no gene assigned.
- 1-phosphatidyl-1D-myo-inositol (1-16:0, 2-16:1) [Golgi membrane] + mannosylinositol phosphorylceramide B' (C26) [Golgi] → diglyceride (1-16:0, 2-16:1) [Golgi membrane] + inositol phosphomannosylinositol phosphoceramide B' (C26) [Golgi]. inositolphosphotransferase (PI (1-16:0, 2-16:1) MIPC-B' (C26)), encoded by IPT1 [YDR072C]. PMID 18296751, 9368028.
- inositol phosphomannosylinositol phosphoceramide B' (C26) [Golgi] ⇌ inositol phosphomannosylinositol phosphoceramide B' (C26) [endoplasmic reticulum]. M(IP)2C transport, no gene assigned.
- 1-phosphatidyl-1D-myo-inositol (1-16:0, 2-16:1) [Golgi membrane] + mannosylinositol phosphorylceramide B (C24) [Golgi] → diglyceride (1-16:0, 2-16:1) [Golgi membrane] + inositol phosphomannosylinositol phosphoceramide B (C24) [Golgi]. inositolphosphotransferase (PI (1-16:0, 2-16:1) MIPC-B (C24)), encoded by IPT1 [YDR072C]. PMID 18296751, 9368028.
- inositol phosphomannosylinositol phosphoceramide B (C24) [Golgi] ⇌ inositol phosphomannosylinositol phosphoceramide B (C24) [endoplasmic reticulum]. M(IP)2C transport, no gene assigned.
- 1-phosphatidyl-1D-myo-inositol (1-16:0, 2-16:1) [Golgi membrane] + mannosylinositol phosphorylceramide B (C26) [Golgi] → diglyceride (1-16:0, 2-16:1) [Golgi membrane] + inositol phosphomannosylinositol phosphoceramide B (C26) [Golgi]. inositolphosphotransferase (PI (1-16:0, 2-16:1) MIPC-B (C26)), encoded by IPT1 [YDR072C]. PMID 18296751, 9368028.
- inositol phosphomannosylinositol phosphoceramide B (C26) [Golgi] ⇌ inositol phosphomannosylinositol phosphoceramide B (C26) [endoplasmic reticulum]. M(IP)2C transport, no gene assigned.
- 1-phosphatidyl-1D-myo-inositol (1-16:0, 2-16:1) [Golgi membrane] + mannosylinositol phosphorylceramide C (C24) [Golgi] → diglyceride (1-16:0, 2-16:1) [Golgi membrane] + inositol phosphomannosylinositol phosphoceramide C (C24) [Golgi]. inositolphosphotransferase (PI (1-16:0, 2-16:1) MIPC-C (C24)), encoded by IPT1 [YDR072C]. PMID 18296751, 9368028.
- inositol phosphomannosylinositol phosphoceramide C (C24) [Golgi] ⇌ inositol phosphomannosylinositol phosphoceramide C (C24) [endoplasmic reticulum]. M(IP)2C transport, no gene assigned.
- 1-phosphatidyl-1D-myo-inositol (1-16:0, 2-16:1) [Golgi membrane] + mannosylinositol phosphorylceramide C (C26) [Golgi] → diglyceride (1-16:0, 2-16:1) [Golgi membrane] + inositol phosphomannosylinositol phosphoceramide C (C26) [Golgi]. inositolphosphotransferase (PI (1-16:0, 2-16:1) MIPC-C (C26)), encoded by IPT1 [YDR072C]. PMID 18296751, 9368028.
- inositol phosphomannosylinositol phosphoceramide C (C26) [Golgi] ⇌ inositol phosphomannosylinositol phosphoceramide C (C26) [endoplasmic reticulum]. M(IP)2C transport, no gene assigned.
- 1-phosphatidyl-1D-myo-inositol (1-16:0, 2-16:1) [Golgi membrane] + mannosylinositol phosphorylceramide D (C24) [Golgi] → diglyceride (1-16:0, 2-16:1) [Golgi membrane] + inositol phosphomannosylinositol phosphoceramide D (C24) [Golgi]. inositolphosphotransferase (PI (1-16:0, 2-16:1) MIPC-D (C24)), encoded by IPT1 [YDR072C]. PMID 18296751, 9368028.
- inositol phosphomannosylinositol phosphoceramide D (C24) [Golgi] ⇌ inositol phosphomannosylinositol phosphoceramide D (C24) [endoplasmic reticulum]. M(IP)2C transport, no gene assigned.
- 1-phosphatidyl-1D-myo-inositol (1-16:0, 2-16:1) [Golgi membrane] + mannosylinositol phosphorylceramide D (C26) [Golgi] → diglyceride (1-16:0, 2-16:1) [Golgi membrane] + inositol phosphomannosylinositol phosphoceramide D (C26) [Golgi]. inositolphosphotransferase (PI (1-16:0, 2-16:1) MIPC-D (C26)), encoded by IPT1 [YDR072C]. PMID 18296751, 9368028.
- inositol phosphomannosylinositol phosphoceramide D (C26) [Golgi] ⇌ inositol phosphomannosylinositol phosphoceramide D (C26) [endoplasmic reticulum]. M(IP)2C transport, no gene assigned.
- 1-phosphatidyl-1D-myo-inositol (1-16:0, 2-16:1) [Golgi membrane] + ceramide-1 (C24) [Golgi] → diglyceride (1-16:0, 2-16:1) [Golgi membrane] + inositol-P-ceramide A (C24) [Golgi]. IPC synthase (PI (1-16:0, 2-16:1) ceramide-1 (C24)), encoded by KEI1 [YDR367W] and AUR1 [YKL004W]. PMID 18296751, 9092515.
- inositol-P-ceramide A (C24) [Golgi] ⇌ inositol-P-ceramide A (C24) [endoplasmic reticulum]. IPC transport, no gene assigned.
- 1-phosphatidyl-1D-myo-inositol (1-16:0, 2-16:1) [Golgi membrane] + ceramide-1 (C26) [Golgi] → diglyceride (1-16:0, 2-16:1) [Golgi membrane] + inositol-P-ceramide A (C26) [Golgi]. IPC synthase (PI (1-16:0, 2-16:1) ceramide-1 (C26)), encoded by KEI1 [YDR367W] and AUR1 [YKL004W]. PMID 18296751, 9092515.
- inositol-P-ceramide A (C26) [Golgi] ⇌ inositol-P-ceramide A (C26) [endoplasmic reticulum]. IPC transport, no gene assigned.
- 1-phosphatidyl-1D-myo-inositol (1-16:0, 2-16:1) [Golgi membrane] + ceramide-2 (C24) [Golgi] → diglyceride (1-16:0, 2-16:1) [Golgi membrane] + inositol-P-ceramide B (C24) [Golgi]. IPC synthase (PI (1-16:0, 2-16:1) ceramide-2 (C24)), encoded by KEI1 [YDR367W] and AUR1 [YKL004W]. PMID 18296751, 9092515.
- inositol-P-ceramide B (C24) [Golgi] ⇌ inositol-P-ceramide B (C24) [endoplasmic reticulum]. IPC transport, no gene assigned.
- 1-phosphatidyl-1D-myo-inositol (1-16:0, 2-16:1) [Golgi membrane] + ceramide-2 (C26) [Golgi] → diglyceride (1-16:0, 2-16:1) [Golgi membrane] + inositol-P-ceramide B (C26) [Golgi]. IPC synthase (PI (1-16:0, 2-16:1) ceramide-2 (C26)), encoded by KEI1 [YDR367W] and AUR1 [YKL004W]. PMID 18296751, 9092515.
- inositol-P-ceramide B (C26) [Golgi] ⇌ inositol-P-ceramide B (C26) [endoplasmic reticulum]. IPC transport, no gene assigned.
- 1-phosphatidyl-1D-myo-inositol (1-16:0, 2-16:1) [Golgi membrane] + ceramide-4 (C24) [Golgi] → diglyceride (1-16:0, 2-16:1) [Golgi membrane] + inositol-P-ceramide D (C24) [Golgi]. IPC synthase (PI (1-16:0, 2-16:1) ceramide-4 (C24)), encoded by KEI1 [YDR367W] and AUR1 [YKL004W]. PMID 18296751, 9092515.
- inositol-P-ceramide D (C24) [Golgi] ⇌ inositol-P-ceramide D (C24) [endoplasmic reticulum]. IPC transport, no gene assigned.
- 1-phosphatidyl-1D-myo-inositol (1-16:0, 2-16:1) [Golgi membrane] + ceramide-4 (C26) [Golgi] → diglyceride (1-16:0, 2-16:1) [Golgi membrane] + inositol-P-ceramide D (C26) [Golgi]. IPC synthase (PI (1-16:0, 2-16:1) ceramide-4 (C26)), encoded by KEI1 [YDR367W] and AUR1 [YKL004W]. PMID 18296751, 9092515.
- inositol-P-ceramide D (C26) [Golgi] ⇌ inositol-P-ceramide D (C26) [endoplasmic reticulum]. IPC transport, no gene assigned.
- 1-phosphatidyl-1D-myo-inositol (1-16:0, 2-16:1) [endoplasmic reticulum membrane] ⇌ 1-phosphatidyl-1D-myo-inositol (1-16:0, 2-16:1) [vacuolar membrane]. 1-phosphatidyl-1D-myo-inositol (1-16:0, 2-16:1) transport, ER membrane-vacuolar membrane, no gene assigned.
- 1-phosphatidyl-1D-myo-inositol (1-16:0, 2-16:1) [endoplasmic reticulum membrane] ⇌ 1-phosphatidyl-1D-myo-inositol (1-16:0, 2-16:1) [cell envelope]. 1-phosphatidyl-1D-myo-inositol (1-16:0, 2-16:1) transport, ER membrane-cell envelope, no gene assigned.
- 1-phosphatidyl-1D-myo-inositol (1-16:0, 2-16:1) [endoplasmic reticulum membrane] ⇌ 1-phosphatidyl-1D-myo-inositol (1-16:0, 2-16:1) [nucleus]. 1-phosphatidyl-1D-myo-inositol (1-16:0, 2-16:1) transport, ER membrane-nucleus, no gene assigned.
- 1-phosphatidyl-1D-myo-inositol (1-16:1, 2-16:1) [cytoplasm] ⇌ 1-phosphatidyl-1D-myo-inositol (1-16:1, 2-16:1) [endoplasmic reticulum membrane]. 1-phosphatidyl-1D-myo-inositol (1-16:1, 2-16:1) transport, cytoplasm-ER membrane, no gene assigned.
- 1-phosphatidyl-1D-myo-inositol (1-16:1, 2-16:1) [endoplasmic reticulum membrane] ⇌ 1-phosphatidyl-1D-myo-inositol (1-16:1, 2-16:1) [Golgi membrane]. 1-phosphatidyl-1D-myo-inositol (1-16:1, 2-16:1) transport, ER membrane-Golgi membrane, no gene assigned.
- 1-phosphatidyl-1D-myo-inositol (1-16:1, 2-16:1) [Golgi membrane] + mannosylinositol phosphorylceramide A (C24) [Golgi] → diglyceride (1-16:1, 2-16:1) [Golgi membrane] + inositol phosphomannosylinositol phosphoceramide A (C24) [Golgi]. inositolphosphotransferase (PI (1-16:1, 2-16:1) MIPC-A (C24)), encoded by IPT1 [YDR072C]. PMID 18296751, 9368028.
- 1-phosphatidyl-1D-myo-inositol (1-16:1, 2-16:1) [Golgi membrane] + mannosylinositol phosphorylceramide A (C26) [Golgi] → diglyceride (1-16:1, 2-16:1) [Golgi membrane] + inositol phosphomannosylinositol phosphoceramide A (C26) [Golgi]. inositolphosphotransferase (PI (1-16:1, 2-16:1) MIPC-A (C26)), encoded by IPT1 [YDR072C]. PMID 18296751, 9368028.
- 1-phosphatidyl-1D-myo-inositol (1-16:1, 2-16:1) [Golgi membrane] + mannosylinositol phosphorylceramide B' (C24) [Golgi] → diglyceride (1-16:1, 2-16:1) [Golgi membrane] + inositol phosphomannosylinositol phosphoceramide B' (C24) [Golgi]. inositolphosphotransferase (PI (1-16:1, 2-16:1) MIPC-B' (C24)), encoded by IPT1 [YDR072C]. PMID 18296751, 9368028.
- 1-phosphatidyl-1D-myo-inositol (1-16:1, 2-16:1) [Golgi membrane] + mannosylinositol phosphorylceramide B' (C26) [Golgi] → diglyceride (1-16:1, 2-16:1) [Golgi membrane] + inositol phosphomannosylinositol phosphoceramide B' (C26) [Golgi]. inositolphosphotransferase (PI (1-16:1, 2-16:1) MIPC-B' (C26)), encoded by IPT1 [YDR072C]. PMID 18296751, 9368028.
- 1-phosphatidyl-1D-myo-inositol (1-16:1, 2-16:1) [Golgi membrane] + mannosylinositol phosphorylceramide B (C24) [Golgi] → diglyceride (1-16:1, 2-16:1) [Golgi membrane] + inositol phosphomannosylinositol phosphoceramide B (C24) [Golgi]. inositolphosphotransferase (PI (1-16:1, 2-16:1) MIPC-B (C24)), encoded by IPT1 [YDR072C]. PMID 18296751, 9368028.
- 1-phosphatidyl-1D-myo-inositol (1-16:1, 2-16:1) [Golgi membrane] + mannosylinositol phosphorylceramide B (C26) [Golgi] → diglyceride (1-16:1, 2-16:1) [Golgi membrane] + inositol phosphomannosylinositol phosphoceramide B (C26) [Golgi]. inositolphosphotransferase (PI (1-16:1, 2-16:1) MIPC-B (C26)), encoded by IPT1 [YDR072C]. PMID 18296751, 9368028.
- 1-phosphatidyl-1D-myo-inositol (1-16:1, 2-16:1) [Golgi membrane] + mannosylinositol phosphorylceramide C (C24) [Golgi] → diglyceride (1-16:1, 2-16:1) [Golgi membrane] + inositol phosphomannosylinositol phosphoceramide C (C24) [Golgi]. inositolphosphotransferase (PI (1-16:1, 2-16:1) MIPC-C (C24)), encoded by IPT1 [YDR072C]. PMID 18296751, 9368028.
- 1-phosphatidyl-1D-myo-inositol (1-16:1, 2-16:1) [Golgi membrane] + mannosylinositol phosphorylceramide C (C26) [Golgi] → diglyceride (1-16:1, 2-16:1) [Golgi membrane] + inositol phosphomannosylinositol phosphoceramide C (C26) [Golgi]. inositolphosphotransferase (PI (1-16:1, 2-16:1) MIPC-C (C26)), encoded by IPT1 [YDR072C]. PMID 18296751, 9368028.
- 1-phosphatidyl-1D-myo-inositol (1-16:1, 2-16:1) [Golgi membrane] + mannosylinositol phosphorylceramide D (C24) [Golgi] → diglyceride (1-16:1, 2-16:1) [Golgi membrane] + inositol phosphomannosylinositol phosphoceramide D (C24) [Golgi]. inositolphosphotransferase (PI (1-16:1, 2-16:1) MIPC-D (C24)), encoded by IPT1 [YDR072C]. PMID 18296751, 9368028.
- 1-phosphatidyl-1D-myo-inositol (1-16:1, 2-16:1) [Golgi membrane] + mannosylinositol phosphorylceramide D (C26) [Golgi] → diglyceride (1-16:1, 2-16:1) [Golgi membrane] + inositol phosphomannosylinositol phosphoceramide D (C26) [Golgi]. inositolphosphotransferase (PI (1-16:1, 2-16:1) MIPC-D (C26)), encoded by IPT1 [YDR072C]. PMID 18296751, 9368028.
- 1-phosphatidyl-1D-myo-inositol (1-16:1, 2-16:1) [Golgi membrane] + ceramide-1 (C24) [Golgi] → diglyceride (1-16:1, 2-16:1) [Golgi membrane] + inositol-P-ceramide A (C24) [Golgi]. IPC synthase (PI (1-16:1, 2-16:1) ceramide-1 (C24)), encoded by KEI1 [YDR367W] and AUR1 [YKL004W]. PMID 18296751, 9092515.
- 1-phosphatidyl-1D-myo-inositol (1-16:1, 2-16:1) [Golgi membrane] + ceramide-1 (C26) [Golgi] → diglyceride (1-16:1, 2-16:1) [Golgi membrane] + inositol-P-ceramide A (C26) [Golgi]. IPC synthase (PI (1-16:1, 2-16:1) ceramide-1 (C26)), encoded by KEI1 [YDR367W] and AUR1 [YKL004W]. PMID 18296751, 9092515.
- 1-phosphatidyl-1D-myo-inositol (1-16:1, 2-16:1) [Golgi membrane] + ceramide-2 (C24) [Golgi] → diglyceride (1-16:1, 2-16:1) [Golgi membrane] + inositol-P-ceramide B (C24) [Golgi]. IPC synthase (PI (1-16:1, 2-16:1) ceramide-2 (C24)), encoded by KEI1 [YDR367W] and AUR1 [YKL004W]. PMID 18296751, 9092515.
- 1-phosphatidyl-1D-myo-inositol (1-16:1, 2-16:1) [Golgi membrane] + ceramide-2 (C26) [Golgi] → diglyceride (1-16:1, 2-16:1) [Golgi membrane] + inositol-P-ceramide B (C26) [Golgi]. IPC synthase (PI (1-16:1, 2-16:1) ceramide-2 (C26)), encoded by KEI1 [YDR367W] and AUR1 [YKL004W]. PMID 18296751, 9092515.
- 1-phosphatidyl-1D-myo-inositol (1-16:1, 2-16:1) [Golgi membrane] + ceramide-4 (C24) [Golgi] → diglyceride (1-16:1, 2-16:1) [Golgi membrane] + inositol-P-ceramide D (C24) [Golgi]. IPC synthase (PI (1-16:1, 2-16:1) ceramide-4 (C24)), encoded by KEI1 [YDR367W] and AUR1 [YKL004W]. PMID 18296751, 9092515.
- 1-phosphatidyl-1D-myo-inositol (1-16:1, 2-16:1) [Golgi membrane] + ceramide-4 (C26) [Golgi] → diglyceride (1-16:1, 2-16:1) [Golgi membrane] + inositol-P-ceramide D (C26) [Golgi]. IPC synthase (PI (1-16:1, 2-16:1) ceramide-4 (C26)), encoded by KEI1 [YDR367W] and AUR1 [YKL004W]. PMID 18296751, 9092515.
- 1-phosphatidyl-1D-myo-inositol (1-16:1, 2-16:1) [endoplasmic reticulum membrane] ⇌ 1-phosphatidyl-1D-myo-inositol (1-16:1, 2-16:1) [vacuolar membrane]. 1-phosphatidyl-1D-myo-inositol (1-16:1, 2-16:1) transport, ER membrane-vacuolar membrane, no gene assigned.
- 1-phosphatidyl-1D-myo-inositol (1-16:1, 2-16:1) [endoplasmic reticulum membrane] ⇌ 1-phosphatidyl-1D-myo-inositol (1-16:1, 2-16:1) [cell envelope]. 1-phosphatidyl-1D-myo-inositol (1-16:1, 2-16:1) transport, ER membrane-cell envelope, no gene assigned.
- 1-phosphatidyl-1D-myo-inositol (1-16:1, 2-16:1) [endoplasmic reticulum membrane] ⇌ 1-phosphatidyl-1D-myo-inositol (1-16:1, 2-16:1) [nucleus]. 1-phosphatidyl-1D-myo-inositol (1-16:1, 2-16:1) transport, ER membrane-nucleus, no gene assigned.
- 1-phosphatidyl-1D-myo-inositol (1-18:0, 2-16:1) [cytoplasm] ⇌ 1-phosphatidyl-1D-myo-inositol (1-18:0, 2-16:1) [endoplasmic reticulum membrane]. 1-phosphatidyl-1D-myo-inositol (1-18:0, 2-16:1) transport, cytoplasm-ER membrane, no gene assigned.
- 1-phosphatidyl-1D-myo-inositol (1-18:0, 2-16:1) [endoplasmic reticulum membrane] ⇌ 1-phosphatidyl-1D-myo-inositol (1-18:0, 2-16:1) [Golgi membrane]. 1-phosphatidyl-1D-myo-inositol (1-18:0, 2-16:1) transport, ER membrane-Golgi membrane, no gene assigned.
- 1-phosphatidyl-1D-myo-inositol (1-18:0, 2-16:1) [Golgi membrane] + mannosylinositol phosphorylceramide A (C24) [Golgi] → diglyceride (1-18:0, 2-16:1) [Golgi membrane] + inositol phosphomannosylinositol phosphoceramide A (C24) [Golgi]. inositolphosphotransferase (PI (1-18:0, 2-16:1) MIPC-A (C24)), encoded by IPT1 [YDR072C]. PMID 18296751, 9368028.
- 1-phosphatidyl-1D-myo-inositol (1-18:0, 2-16:1) [Golgi membrane] + mannosylinositol phosphorylceramide A (C26) [Golgi] → diglyceride (1-18:0, 2-16:1) [Golgi membrane] + inositol phosphomannosylinositol phosphoceramide A (C26) [Golgi]. inositolphosphotransferase (PI (1-18:0, 2-16:1) MIPC-A (C26)), encoded by IPT1 [YDR072C]. PMID 18296751, 9368028.
- 1-phosphatidyl-1D-myo-inositol (1-18:0, 2-16:1) [Golgi membrane] + mannosylinositol phosphorylceramide B' (C24) [Golgi] → diglyceride (1-18:0, 2-16:1) [Golgi membrane] + inositol phosphomannosylinositol phosphoceramide B' (C24) [Golgi]. inositolphosphotransferase (PI (1-18:0, 2-16:1) MIPC-B' (C24)), encoded by IPT1 [YDR072C]. PMID 18296751, 9368028.
- 1-phosphatidyl-1D-myo-inositol (1-18:0, 2-16:1) [Golgi membrane] + mannosylinositol phosphorylceramide B' (C26) [Golgi] → diglyceride (1-18:0, 2-16:1) [Golgi membrane] + inositol phosphomannosylinositol phosphoceramide B' (C26) [Golgi]. inositolphosphotransferase (PI (1-18:0, 2-16:1) MIPC-B' (C26)), encoded by IPT1 [YDR072C]. PMID 18296751, 9368028.
- 1-phosphatidyl-1D-myo-inositol (1-18:0, 2-16:1) [Golgi membrane] + mannosylinositol phosphorylceramide B (C24) [Golgi] → diglyceride (1-18:0, 2-16:1) [Golgi membrane] + inositol phosphomannosylinositol phosphoceramide B (C24) [Golgi]. inositolphosphotransferase (PI (1-18:0, 2-16:1) MIPC-B (C24)), encoded by IPT1 [YDR072C]. PMID 18296751, 9368028.
- 1-phosphatidyl-1D-myo-inositol (1-18:0, 2-16:1) [Golgi membrane] + mannosylinositol phosphorylceramide B (C26) [Golgi] → diglyceride (1-18:0, 2-16:1) [Golgi membrane] + inositol phosphomannosylinositol phosphoceramide B (C26) [Golgi]. inositolphosphotransferase (PI (1-18:0, 2-16:1) MIPC-B (C26)), encoded by IPT1 [YDR072C]. PMID 18296751, 9368028.
- 1-phosphatidyl-1D-myo-inositol (1-18:0, 2-16:1) [Golgi membrane] + mannosylinositol phosphorylceramide C (C24) [Golgi] → diglyceride (1-18:0, 2-16:1) [Golgi membrane] + inositol phosphomannosylinositol phosphoceramide C (C24) [Golgi]. inositolphosphotransferase (PI (1-18:0, 2-16:1) MIPC-C (C24)), encoded by IPT1 [YDR072C]. PMID 18296751, 9368028.
- 1-phosphatidyl-1D-myo-inositol (1-18:0, 2-16:1) [Golgi membrane] + mannosylinositol phosphorylceramide C (C26) [Golgi] → diglyceride (1-18:0, 2-16:1) [Golgi membrane] + inositol phosphomannosylinositol phosphoceramide C (C26) [Golgi]. inositolphosphotransferase (PI (1-18:0, 2-16:1) MIPC-C (C26)), encoded by IPT1 [YDR072C]. PMID 18296751, 9368028.
- 1-phosphatidyl-1D-myo-inositol (1-18:0, 2-16:1) [Golgi membrane] + mannosylinositol phosphorylceramide D (C24) [Golgi] → diglyceride (1-18:0, 2-16:1) [Golgi membrane] + inositol phosphomannosylinositol phosphoceramide D (C24) [Golgi]. inositolphosphotransferase (PI (1-18:0, 2-16:1) MIPC-D (C24)), encoded by IPT1 [YDR072C]. PMID 18296751, 9368028.
- 1-phosphatidyl-1D-myo-inositol (1-18:0, 2-16:1) [Golgi membrane] + mannosylinositol phosphorylceramide D (C26) [Golgi] → diglyceride (1-18:0, 2-16:1) [Golgi membrane] + inositol phosphomannosylinositol phosphoceramide D (C26) [Golgi]. inositolphosphotransferase (PI (1-18:0, 2-16:1) MIPC-D (C26)), encoded by IPT1 [YDR072C]. PMID 18296751, 9368028.
- 1-phosphatidyl-1D-myo-inositol (1-18:0, 2-16:1) [Golgi membrane] + ceramide-1 (C24) [Golgi] → diglyceride (1-18:0, 2-16:1) [Golgi membrane] + inositol-P-ceramide A (C24) [Golgi]. IPC synthase (PI (1-18:0, 2-16:1) ceramide-1 (C24)), encoded by KEI1 [YDR367W] and AUR1 [YKL004W]. PMID 18296751, 9092515.
- 1-phosphatidyl-1D-myo-inositol (1-18:0, 2-16:1) [Golgi membrane] + ceramide-1 (C26) [Golgi] → diglyceride (1-18:0, 2-16:1) [Golgi membrane] + inositol-P-ceramide A (C26) [Golgi]. IPC synthase (PI (1-18:0, 2-16:1) ceramide-1 (C26)), encoded by KEI1 [YDR367W] and AUR1 [YKL004W]. PMID 18296751, 9092515.
- 1-phosphatidyl-1D-myo-inositol (1-18:0, 2-16:1) [Golgi membrane] + ceramide-2 (C24) [Golgi] → diglyceride (1-18:0, 2-16:1) [Golgi membrane] + inositol-P-ceramide B (C24) [Golgi]. IPC synthase (PI (1-18:0, 2-16:1) ceramide-2 (C24)), encoded by KEI1 [YDR367W] and AUR1 [YKL004W]. PMID 18296751, 9092515.
- 1-phosphatidyl-1D-myo-inositol (1-18:0, 2-16:1) [Golgi membrane] + ceramide-2 (C26) [Golgi] → diglyceride (1-18:0, 2-16:1) [Golgi membrane] + inositol-P-ceramide B (C26) [Golgi]. IPC synthase (PI (1-18:0, 2-16:1) ceramide-2 (C26)), encoded by KEI1 [YDR367W] and AUR1 [YKL004W]. PMID 18296751, 9092515.
- 1-phosphatidyl-1D-myo-inositol (1-18:0, 2-16:1) [Golgi membrane] + ceramide-4 (C24) [Golgi] → diglyceride (1-18:0, 2-16:1) [Golgi membrane] + inositol-P-ceramide D (C24) [Golgi]. IPC synthase (PI (1-18:0, 2-16:1) ceramide-4 (C24)), encoded by KEI1 [YDR367W] and AUR1 [YKL004W]. PMID 18296751, 9092515.
- 1-phosphatidyl-1D-myo-inositol (1-18:0, 2-16:1) [Golgi membrane] + ceramide-4 (C26) [Golgi] → diglyceride (1-18:0, 2-16:1) [Golgi membrane] + inositol-P-ceramide D (C26) [Golgi]. IPC synthase (PI (1-18:0, 2-16:1) ceramide-4 (C26)), encoded by KEI1 [YDR367W] and AUR1 [YKL004W]. PMID 18296751, 9092515.
- 1-phosphatidyl-1D-myo-inositol (1-18:0, 2-16:1) [endoplasmic reticulum membrane] ⇌ 1-phosphatidyl-1D-myo-inositol (1-18:0, 2-16:1) [vacuolar membrane]. 1-phosphatidyl-1D-myo-inositol (1-18:0, 2-16:1) transport, ER membrane-vacuolar membrane, no gene assigned.